6-tuliposide-A D-glucose-lyase (tulipalin-A-forming)
KEGG reaction R10494

Equation
6-Tuliposide A <=> Tulipalin A + D-Glucose

Compounds
D-Glucose (C00031, C6H12O6)
6-Tuliposide A (C20577, C11H18O8)
Tulipalin A (C20578)

Substrate-product pairs
D-Glucose / 6-Tuliposide A (RC00041)
6-Tuliposide A / Tulipalin A (RC03164)

Enzymes
tuliposide A-converting enzyme (EC 4.2.99.22)

Cross-references
RHEA: 36074
